Pathway: tRNA-queuosine biosynthesis
Organism: Paracoccus denitrificans (strain Pd 1222)

Class: tRNA modification

Member: NADPH-dependent 7-cyano-7-deazaguanine reductase, gene queF (Pden_4182), UniProt A1B9Q2, EC 1.7.1.13
  7-aminomethyl-7-carbaguanine + 2 NADP(+) = 7-cyano-7-carbaguanine + 2 NADPH + 3 H(+) [RHEA:13409]
  Location: Cytoplasm
  Evidence for the pathway: by sequence model
